Organism: Homo sapiens
Source: scConnect, family

Members (20):
AKR1B1, ALDH2, AOC3, CAT, DHFR, DHODH, GSR, HPD, HSD11B1, HSD11B2, HSD17B2, HSD3B2, IMPDH1, IMPDH2, MPO, SPR, SRD5A2, TYR, VKORC1, XDH

Category: 1.-.-.- Oxidoreductases